Organism: Homo sapiens

Ligands in cell-cell communication lists:
CCL4L1 (C-C motif chemokine 4-like): listed by CellPhoneDB (via LIANA)

Receptor: PGRMC2
Protein name: Membrane-associated progesterone receptor component 2